Category: miscellaneous
Organism: Homo sapiens
Source: HumanCellMap, localization

Members (278):
- AAR2, ABCE1, ACAD11, ACOT7, ACTB, ACTG1, ACTN1, AFG2B, AHSA1, AIP, AKAP8L, ALKBH4, ANAPC4, ANAPC5, ANO5, AP3M1, ARL1, BAG2, BCAS2, BCCIP, BHLHE40, BRIX1, C5orf22, CACYBP, CAD, CAMK2D, CAMK2G, CAPZA2, CAPZA3, CBR3, CCT2, CCT3, CCT4, CCT5, CCT6A, CCT6B, CCT7, CCT8, CD2BP2, CDC37, CDC40, CDC73, CDK1, CDK4, CHORDC1, CIP2A, CKB, CKS2, CLP1, CMPK1
- CNDP2, COMMD8, CRMP1, CRYBG3, CTDP1, DCAF7, DCTN2, DDX20, DDX23, DDX47, DNAAF10, DNAJA1, DNAJA2, DNAJC7, DNM2, DRG1, DSTN, DUSP12, DYNC1H1, DYNC1LI1, DYNC1LI2, EAPP, EDC3, EFL1, EFTUD2, EGLN1, EIF2S1, EIF2S3, EIF3CL, EIF3D, ELAVL1, ENO1, EPPK1, FAAP20, FAM76B, FKBP4, FLG2, FLOT1, GEMIN4, GLE1, GLMN, GLRX3, GLUD2, GPN1, GPRASP2, GTPBP1, H2AC4, HERC1, HSD17B4, HSPA1A
- HSPA1B, HSPA1L, HSPA2, HSPA4, HSPA8, IARS1, IFIT2, INTS6, KIFBP, KLC4, KLHL11, KPNA1, KPNA5, KRT1, LAMTOR2, LARS1, LDHA, LDHB, LPIN3, LRRC49, LTN1, MAD2L2, MALT1, MCM3AP, MED26, MLLT11, MTR, NAA10, NAE1, NCDN, NEFL, NELFCD, NFKB1, NGLY1, NOB1, NSUN2, NUDC, NUDCD2, NUDCD3, NUP107, NUP188, NUP205, NUP54, NUP58, NUP62, NUP85, NUP93, NXF1, PANK4, PCIF1
- PDCL3, PDRG1, PEG10, PFAS, PFDN2, PFDN5, PFDN6, PFKL, PFKM, PFKP, PIH1D1, PKM, POLR2A, POLR2B, POLR2J3, POLR2M, POLR3A, POLR3B, POM121, PPID, PPIP5K1, PPP4R1, PPP5C, PRKAA1, PRKAA2, PRKAB1, PRKAG1, PSMC1, PSMC3, PSMC4, PSMC5, PSMC6, PSMD2, PSMD3, PSMD4, PSMD6, QARS1, RBM11, RBPJ, RMND5A, RNFT1, RNGTT, RPAP1, RPAP2, RPAP3, RPF2, RPL11, RPL13, RPL15, RPL17
- RPL18A, RPL21, RPL22, RPL27A, RPL28, RPL3, RPL34, RPL4, RPL6, RPL7, RPL7A, RPL7L1, RPL8, RPRD1B, RPS11, RPS14, RPS15A, RPS2, RPS23, RPS27, RPS4X, RPS6, RPS8, RPS9, RRAGB, RTCB, RUVBL1, RUVBL2, SACS, SETD1A, SLC25A1, SLC25A10, SLC25A11, SMC1A, SMC2, SMN1, SNRNP40, SNRPB, SOD1, SSH2, ST13, STIP1, STUB1, SUGT1, SULT1A1, SULT1A2, SUPT6H, TAB3, TBC1D4, TBR1
- TCP1, TOMM34, TPGS1, TPM3, TPP2, TRIP13, TSSC4, TTC1, TTC4, TTC9C, TTLL12, TUBA1A, TUBA1C, TUBA4A, TUBAL3, TUBB2A, TUBB4B, TXNL1, UBQLN1, UBQLN4, UCHL1, UNC45A, URI1, VBP1, VDAC2, VDAC3, YARS1, ZNF507